iCBG21FR (BioModels MODEL2102050001): G cgb03070
Organism: Corynebacterium glutamicum ATCC 13032
1 reaction and 2 genes.

1. Protoheme transport via ABC system (periplasm) (PHEMEabcpp), EC 3.6.3.41
   ATP [cytosol] + H2O [cytosol] + Protoheme [cytosol] → H+ [cytosol] + Protoheme [periplasm] + ADP [cytosol] + Phosphate [cytosol]
   Genes: lcl_NC_006958_1_prot_WP_011013490_1_232 and lcl_NC_006958_1_prot_WP_011265778_1_1610
   Rhea 19262, 19263; MetaNetX MNXR102624

Genes: lcl_NC_006958_1_prot_WP_011013490_1_232, lcl_NC_006958_1_prot_WP_011265778_1_1610